MNXR200362: reaction in the MetaNetX namespace

Reaction: diphosphate + (L-methionyl)adenylate = H(+) + ATP + L-methionine
Mass and charge balanced.

The same reaction in each source database:
- MetaCyc RXN-23891: L-methionine + ATP + H+ => (L-methionyl)adenylate + diphosphate
